Proposed mechanisms of obesity-induced BAT depletion
Mechanisms of Impaired Brown Adipose Tissue Recruitment in Obesity. Martín Alcalá, et al. Front Physiol. 2019;10:94. PMC6381290, F1

Proposed mechanisms of obesity-induced BAT depletion. BAT mass and activity are minimized in obese patients due to reduced cell proliferation and preadipocyte differentiation and increased apoptosis. At least four obesity-related mechanisms can be involved. (1) Catecholamine resistance in obesity is characterized by decreased synthesis of norepinephrine and beta-adrenergic (β-AR) receptors and by defective intracellular signaling, which impedes PKA-mediated cell proliferation. (2) Obesity promotes the infiltration of M1 macrophages that participate in norepinephrine clearance and contribute to the synthesis of proinflammatory cytokines. NF-κB-mediated signaling inhibits the PKA proliferation pathway and represses PPARγ and C/EBPs gene expression, which inhibits differentiation and adipogenesis. In addition, TNF-α overexpression triggers cellular apoptosis. (3) The unfolded protein response (UPR) in the endoplasmic reticulum plays a dual role in brown adipocyte differentiation according to the intensity of the signal. While activation of the three branches of UPR (IRE-1, ATF6, and PERK) is required for differentiation, excessive UPR activation (that can be found in severe obesity) triggers proapoptotic mechanisms. (4) In a similar manner, reactive oxygen species (ROS) are also hormetic regulators of cell differentiation and apoptosis. Physiological ROS concentrations promote C/EBP expression leading to differentiation, whereas supraphysiological concentration leads to oxidative stress and apoptosis via Wnt signaling. Artwork was obtained from Servier Medical Art, licensed under a Creative Common Attribution 3.0 Generic License (http://smart.servier.com/).
